Possible Homo sapiens genes, matched automatically to the figure's text: CD36, ACY1, CAT
Possible Mus musculus genes, matched automatically to the figure's text: Cd36, Acy1, Cpt2, Cat

Caption: Fatty acid uptake and oxidation. Free fatty acids in circulation enter the cardiomyocytes through either passive diffusion or a carrier protein-facilitated pathway, which involves fatty acid binding protein (FABP), fatty acid translocase (CD36/FAT), or fatty acid transporter protein (FATP). Cytosolic fatty acids are esterified to become fatty acyl CoA by fatty acyl CoA synthase (FACS). The acyl group of fatty acyl-CoA is transferred to carnitine to form acylcarnitine by carnitine palmitoyltransferase 1 (CPT1). The acylcarnitine enters the mitochondrial inner matrix via the carnitine shuttle and is converted to fatty acyl CoA by CPT2. The fatty acyl CoA goes through several cycles of β-oxidation producing NADH, FADH2, and acetyl CoA, which enters the TCA cycle for ATP production. CAT, carnitine translocase.
Paper: Metabolic Reprogramming, Gut Dysbiosis, and Nutrition Intervention in Canine Heart Disease. Qinghong Li. Front Vet Sci. 2022;9:791754. PMC8886228, F2
Pathway figure: Metabolic Reprogramming, Gut Dysbiosis, and Nutrition Intervention in Canine Heart Disease
